Theorised DIS3L2 and let‐7 pathway mediating gastrointestinal nematode (GIN) resistance
Genome‐wide association study to identify genetic loci associated with gastrointestinal nematode resistance in Katahdin sheep. G. M. Becker, et al. Anim Genet. 2020 Mar;51(2):330-335. PMC7064973, F2

Theorised DIS3L2 and let‐7 pathway mediating gastrointestinal nematode (GIN) resistance. In the presence of LIN28A and TUT4/TUT7 the pre‐let‐7 miRNA is uridylated and marked for degradation by DIS3L2. We propose that SNPs associated with DIS3L2 alter its function such that uridylation of pre‐let‐7 becomes a reversible event. DIS3L2 removes the oligoU tail in this model to allow pre‐let‐7 to continue into the maturation pathway with TUT4/TUT7 and Dicer. Mature let‐7 miRNAs bind to the IL10 3′UTR and prevent/reduce IL‐10 expression, ultimately allowing the Th1 immune response to be favored over the Th2, resulting in decreased resistance to GIN infection.

Automatic matches of the figure's words to Homo sapiens gene names (unchecked): TUT4, TUT7, LIN28A, DIS3L2, IL10
